Curated chemical-gene interactions, Comparative Toxicogenomics Database
Organism: Mus musculus

Interactions in context:
- the compound analog inhibits the reaction [3-(2-hydroxy-4-(1,1-dimethylheptyl)phenyl)-4-(3-hydroxypropyl)cyclohexanol binds to CNR2 protein] (PMID 21880487)

Compound: 3-(2-cyano-3-(trifluoromethyl)phenoxy)phenyl-4,4,4-trifluoro-1-butanesulfonate (MeSH C498148)
